rbfox3a (ZFIN:ZDB-GENE-111213-1)
Organism: Danio rerio
Type: Gene Ontology causal activity model

Other statements:
- rbfox3a (located in nucleus) [direct assay: PMID 26952657]